Organism: Bacillus subtilis 168
Source: DBTBS 4.1

Genes; Synonyms; Direction; Genome position; function, COG ID and conserved groups, where given
narG; -; 3826259..3829945; COG5013C; narG-BAC
narH; -; 3824806..3826269; COG1140C
narJ; -; 3824226..3824780; COG2180C; narJ-BAC
narI; -; 3823558..3824229; COG2181C; narI-BAC
Operon evidence: Northern blotting (6.4 kb transcript)
Reference: Cruz Ramos H, et al. (1995), Reents H, et al. (2006), Genbank Z49884
Comments:
Binding factor
Regulation; Location; Absolute position; Binding seq.(cis-element); Experimental evidence
FNR; Positive; -53:-24; 3830001..3830030; AGTGTGTGACATAGTTCACAAGGAAACACG
Cruz Ramos H, et al. (1995): DB PE Reents H, et al. (2006): DB NB AR RG SDM
SigA; Promoter; -52:+15; 3829964..3830030; AGTGTGTGACATAGTTCACAAGGAAACACGCTGTCTCTGTTTATAGTGAACTTAGCATCACCTGACT
Cruz Ramos H, et al. (1995): PE Reents H, et al. (2006): PE
Terminator sequence; Absolute position; Position from stop codon; Free energy [kcal/mol]
Downstream of
AAAATCCCCCTTGCAAGAGGGGGTTTTTTCTGCCAAGG >>>>>>> <<<<<<<
narI

Regulated operon: narGHJI
